Relations of Homo sapiens OFD1 in PhosphoSitePlus, through Pathway Commons

OFD1 has its phosphorylation controlled by PRKACA [PMID 19691289, 20068231, 20860994, 21406692, 21712546, 21857030 and 14 more].